C1b-C1x:C6a+*-*+C1y:C5a-C2x; C5a-C2x:O5a+S2a+*-*+*+C2y:C1b-C1x
KEGG reaction class RC02926 (atom-type changes at the reaction centre, the different atoms and the matched atoms)

[Substrate-product pairs]
Malonyl-CoA / 6,8a-Seco-6,8a-deoxy-5-oxoavermectin ''2b'' aglycone
Malonyl-CoA / 6,8a-Seco-6,8a-deoxy-5-oxoavermectin ''1b'' aglycone
Malonyl-CoA / 6,8a-Seco-6,8a-deoxy-5-oxoavermectin ''2a'' aglycone
Malonyl-CoA / 6,8a-Seco-6,8a-deoxy-5-oxoavermectin ''1a'' aglycone

[Reactions]
2-Methylbutanoyl-CoA + 5 Methylmalonyl-CoA + 7 Malonyl-CoA + 9 NADPH + 9 H+ <=> 6,8a-Seco-6,8a-deoxy-5-oxoavermectin ''2a'' aglycone + 12 CO2 + 13 CoA + 5 H2O + 9 NADP+ (R06480)
2-Methylbutanoyl-CoA + 5 Methylmalonyl-CoA + 7 Malonyl-CoA + 9 NADPH + 9 H+ <=> 6,8a-Seco-6,8a-deoxy-5-oxoavermectin ''1a'' aglycone + 12 CO2 + 13 CoA + 6 H2O + 9 NADP+ (R06481)
2-Methylpropanoyl-CoA + 5 Methylmalonyl-CoA + 7 Malonyl-CoA + 9 NADPH + 9 H+ <=> 6,8a-Seco-6,8a-deoxy-5-oxoavermectin ''2b'' aglycone + 12 CO2 + 13 CoA + 5 H2O + 9 NADP+ (R06482)
2-Methylpropanoyl-CoA + 5 Methylmalonyl-CoA + 7 Malonyl-CoA + 9 NADPH + 9 H+ <=> 6,8a-Seco-6,8a-deoxy-5-oxoavermectin ''1b'' aglycone + 12 CO2 + 13 CoA + 6 H2O + 9 NADP+ (R06483)

[Pathways]
Biosynthesis of secondary metabolites (rn01110)

[Orthologs]
avermectin polyketide synthase AveA1 (K14371)
avermectin polyketide synthase AveA2 (K24567)
avermectin polyketide synthase AveA3 (K24568)
avermectin polyketide synthase AveA4 (K24569)
